MNXR197153: RXN-9066.c

Reaction: 2-hydroxyphenazine-1-carboxylic acid = CO2 + 2-hydroxyphenazine
Mass and charge balanced.

The same reaction in each source database:
- ModelSEED rxn25345 (RXN-9066.c): H+ + 1-phenazinecarboxylic acid, 2-hydroxy = CO2 + 2-hydroxy-5,10-diazaanthracene
